The biosynthetic pathway of tocopherols and plastoquinones
Cloning and Characterization of a Coronatine-Regulated Tyrosine Aminotransferase from Arabidopsis. Anna Lopukhina, et al. Plant Physiol. 2001 Aug;126(4):1678-1687. PMC117166, F8
